Organism: Pseudomonas aeruginosa (strain ATCC 15692 / DSM 22644 / CIP 104116 / JCM 14847 / LMG 12228 / 1C / PRS 101 / PAO1)

Sub-pathway: dimethylallyl diphosphate from (2E)-4-hydroxy-3-methylbutenyl diphosphate
Step 1 of 1: 4-hydroxy-3-methylbut-2-enyl diphosphate reductase, gene ispH (PA4557), UniProt Q9HVM7, EC 1.17.7.4
  isopentenyl diphosphate + 2 oxidized [2Fe-2S]-[ferredoxin] + H2O = (2E)-4-hydroxy-3-methylbut-2-enyl diphosphate + 2 reduced [2Fe-2S]-[ferredoxin] + 2 H(+) [RHEA:24488]
  dimethylallyl diphosphate + 2 oxidized [2Fe-2S]-[ferredoxin] + H2O = (2E)-4-hydroxy-3-methylbut-2-enyl diphosphate + 2 reduced [2Fe-2S]-[ferredoxin] + 2 H(+) [RHEA:24825]
  Cofactors: [4Fe-4S] cluster
  Evidence for the pathway: by sequence model

Pathway: dimethylallyl diphosphate biosynthesis (isoprenoid biosynthesis) in Pseudomonas aeruginosa (strain ATCC 15692 / DSM 22644 / CIP 104116 / JCM 14847 / LMG 12228 / 1C / PRS 101 / PAO1).
